Organism: Bos taurus
Type: enzyme
EC: 2.3.2.23, 2.3.2.24
General function: Involved in ATP binding
Specific function: Accepts ubiquitin from the E1 complex and catalyzes its covalent attachment to other proteins. In vitro catalyzes 'Lys-48'-linked polyubiquitination. Mediates the selective degradation of short-lived and abnormal proteins. Functions in the E6/E6-AP-induced ubiquitination of p53/TP53. Mediates ubiquitination of PEX5 and auto-ubiquitination of STUB1, TRAF6 and TRIM63/MURF1. Ubiquitinates STUB1-associated HSP90AB1 in vitro. Lacks inherent specificity for any particular lysine residue of ubiquitin. Essential for viral activation of IRF3. Mediates polyubiquitination of CYP3A4.

Associated metabolites:
L-Lysine

Pathways:
Protein modification; Protein ubiquitination

Protein: Ubiquitin-conjugating enzyme E2 D1 (gene UBE2D1, UniProt Q2TA10, BMDBP00982)